MNXR134063: alanine--oxo-acid transaminase

Reaction: L-alanine (MNXM1105732) + 4-methyl-2-oxopentanoate (MNXM404) = L-leucine (MNXM1106761) + pyruvate (MNXM23)
Mass and charge balanced.
Compounds:
- L-alanine (MNXM1105732; chebi:57972), C3H7NO2, charge 0, SMILES C[C@H]([NH3+])C(=O)[O-]
- 4-methyl-2-oxopentanoate (MNXM404; chebi:17865), C6H9O3, charge -1, SMILES CC(C)CC(=O)C(=O)[O-]
- L-leucine (MNXM1106761; chebi:57427), C6H13NO2, charge 0, SMILES CC(C)C[C@H]([NH3+])C(=O)[O-]
- pyruvate (MNXM23; chebi:15361), C3H3O3, charge -1, SMILES CC(=O)C(=O)[O-]
EC numbers: 2.6.1.12 (alanine--oxo-acid transaminase)

The same reaction in each source database:
- Rhea 81635: 4-methyl-2-oxopentanoate + L-alanine = L-leucine + pyruvate
- SABIO-RK 9857: L-Alanine + 4-Methyl-2-oxopentanoate = Pyruvate + L-Leucine
